Organism: Homo sapiens

Regulation collected from pathway and interaction resources:
- Signalling regulators without a cited paper, each acts on [this gene product]: IL2 [Fantom5, STRING, iTALK]

Intercellular roles and location: plasma membrane transmembrane, receptor, transmembrane, transmembrane predicted

Target: GYPE
Identifier: P15421
Protein name: Glycophorin-E